Data on one enzyme class from the literature (BRENDA) (part 2 of 49)
Reaction: endohydrolysis of (1->4)-beta-D-glucosidic linkages in cellulose, lichenin and cereal beta-D-glucans

Enzyme: EC 3.2.1.4: cellulase.
Protein:
- further papers [Naika 2007, Kitago 2007, Voget 2006, Wu 2007, Jabbar 2008, Cha 2007, Yoon 2007, Qin 2008, Yasutake 2006, Liu 2006b, Ljungdahl 2008, Alriksson 2009, Rudsander 2008, Hilterhaus 2008, Li 2008a, Kim 2008b, Allardyce 2008, Chandra 2009, Tebeka 2009, Du 2010, Derda 2009, Ni 2010, Jones 2009, Ahmed 2009, Ximenes 2010]
- further papers [Liu 2010, Liang 2009, Beckham 2010, Colussi 2010, Bose 2011, Hideno 2011, Ximenes 2011, Deka 2011, Cockburn 2011, Ito 2009, Li 2013a, Li 2013b, Ogan 2012, Balasubramanian 2012, Kupski 2014, Zin 2014, Balsan 2012, Bendig 2013, Tsuji 2012, Thongekkaew 2013, Rawat 2012, Xia 2013, Balasubramanian 2014, Maeda 2013, Asha 2012]
- further papers [Vu 2012, Harshvardhan 2013, Deka 2013, Poomai 2014, Malinowska 2015, Bansal 2014, Mehboob 2014, Srivastava 2014, Gasparotto 2015, Kostylev 2014, Silveira 2014, Olajuyigbe 2016, Yu 2015, Harun 2014, Rodrigues 2014, Budihal 2016, Gaur 2015, Asgher 2014, Dojnov 2015, Chong 2014a, Cherian 2015, Kowsalya 2014, Manavalan 2015, Skovgaard 2014, Zhang 2014b]
- further papers [Yang 2015, Bohara 2016, Ge 2015, Zafar 2014, Zhang 2015a, Zhao 2015, van den Brink 2013, Tong 1980, Moloney 1985, Shrestha 2015, Kvesitadze 1986, Raza 2009, Hayashida 1980, Kawamori 1987, Kvesitadze 1995, Meleiro 2017, Dave 2013, Shepherd 1981, Ganju 1989, Kumar 2008, Narra 2016, Latif 1994, Takashima 1996, Szijarto 2011, Margaritis 1981]
- further papers [Breuil 1986, Dave 2015, Moretti 2012, Arifoglu 2000, Li 2003b, Kaur 2006, Chong 2014b, Silva 2013, Sikandar 2017, Mallek-Fakhfakh 2017, de Cassia Pereira 2015, Vandamme 1982, Stutzenberger 1987, Mendes 2017, Fernandes 2016, Haq 2017, Ichikawa 2016, Wikiera 2016, Datta 2010, Phadtare 2017, Chahed 2018, Lee 2017, Gagoski 2017, Lee 2018, You 2016]
- further papers [Dotsenko 2016, Gerken 2013, Ul Haq 2015, Zeng 2018, Silva 2018, Nath 2019, Berto 2019, Basit 2018, Pothula 2019, Ma 2020]
- 1326; Streptomyces lividans, Streptomyces lividans 1326 [Kluepfel 1986]
- A2; Streptomyces rochei, Streptomyces rochei A2 [Irdani 1996]
- ALKO4237; Melanocarpus albomyces, Melanocarpus albomyces ALKO4237 [Miettinen-Oinonen 2004a]
- ATCC 23769; Komagataeibacter xylinus [Koo 1998]
- ATCC 26921; Trichoderma reesei [Bommarius 2008]
- ATCC 48104; Thermothelomyces thermophilus, Thermothelomyces thermophilus D-14 [Roy 1990]
- BME-15; Bacillus subtilis, Bacillus subtilis BME-15 [Lin 2009]
- CBS814,70; Rasamsonia emersonii, Rasamsonia emersonii CBS 814.70 [Coughlan 1988b]
- CK-2; Bacillus subtilis, Bacillus subtilis CK-2 [Aa 1994]
- CMCase 1 and 2; Streptomyces reticuli [Wachinger 1989]
- CTP-09; Bacillus sp. (in: Bacteria), Bacillus sp. (in: Bacteria) CTP-09 [Saleem 2008]
- Cavara, pathogenic strain T-1 (Ken53-33) and nonpathogenic strain O(THU3*1), strain C-3(N87), strain N-1(H373); Pyricularia oryzae [Sudo 1973]
- Cel6A; Thermobifida fusca, Thermobifida fusca Cel6A [Gray 2009]

References:
[Kluepfel 1986] Kluepfel, D.; Shareck, F.; Mondou, F.; Morosoli, R. Characterization of cellulase and xylanase activities of Streptomyces lividans (1986), Appl. Microbiol. Biotechnol., 24, 230-234.
[Wachinger 1989] Wachinger, G.; Bronnenmeier, K.; Staudenbauer, W.L.; Schrempf, H. Identification of mycelium-associated cellulase from Streptomyces reticuli (1989), Appl. Environ. Microbiol., 55, 2653-2657.
[Coughlan 1988b] Coughlan, M.P.; Moloney, A.P. Isolation of 1,4-beta-D-glucan 4-glucanohydrolase of Talaromyces emersonii (1988), Methods Enzymol., 160, 363-368.
[Aa 1994] Aa, K.; Flengsrud, R.; Lindahl, V.; Tronsmo, A. Characterization of production and enzyme properties of an endo-beta-1,4-glucanase from Bacillus subtilis CK-2 isolated from compost soil (1994), Antonie van Leeuwenhoek, 66, 319-326.
[Irdani 1996] Irdani, T.; Perito, B.; Mastromei, G. Characterization of a Streptomyces rochei endoglucanase (1996), Ann. N. Y. Acad. Sci., 782, 173-181.
[Sudo 1973] Sudo, T.; Nagayama, H.; Tamari, K. Occurrence and some properties of cellulase in the filtrate of conidiospores and mycelia of Pyricularia oryzae cavara (1973), Agric. Biol. Chem., 37, 1651-1659.
[Koo 1998] Koo, H.M.; Song, S.H.; Pyun, Y.R.; Kim, Y.S. Expression and characterization of CMCax having beta-1,4-endoglucanase activity fom Acetobacter xylinum (1998), J. Biochem. Mol. Biol., 31, 53-57.
[Miettinen-Oinonen 2004a] Miettinen-Oinonen, A.; Londesborough, J.; Joutsjoki, V.; Lantto, R.; Vehmaanpera, J. Three cellulases from Melanocarpus albomyces for textile treatment at neutral pH (2004), Enzyme Microb. Technol., 34, 332-341.
[Naika 2007] Naika, G.S.; Kaul, P.; Prakash, V. Purification and characterization of a new endoglucanase from Aspergillus aculeatus (2007), J. Agric. Food Chem., 55, 7566-7572.
[Kitago 2007] Kitago, Y.; Karita, S.; Watanabe, N.; Kamiya, M.; Aizawa, T.; Sakka, K.; Tanaka, I. Crystal structure of Cel44A, a glycoside hydrolase family 44 endoglucanase from Clostridium thermocellum (2007), J. Biol. Chem., 282, 35703-35711.
[Voget 2006] Voget, S.; Steele, H.L.; Streit, W.R. Characterization of a metagenome-derived halotolerant cellulase (2006), J. Biotechnol., 126, 26-36.
[Wu 2007] Wu, S.; Ding, S.; Zhou, R.; Li, Z. Comparative characterization of a recombinant Volvariella volvacea endoglucanase I (EG1) with its truncated catalytic core (EG1-CM), and their impact on the bio-treatment of cellulose-based fabrics (2007), J. Biotechnol., 130, 364-369.
[Jabbar 2008] Jabbar, A.; Rashid, M.H.; Javed, M.R.; Perveen, R.; Malana, M.A. Kinetics and thermodynamics of a novel endoglucanase (CMCase) from Gymnoascella citrina produced under solid-state condition (2008), J. Ind. Microbiol. Biotechnol., 35, 515-524.
[Cha 2007] Cha, J.; Matsuoka, S.; Chan, H.; Yukawa, H.; Inui, M.; Doi, R.H. Effect of multiple copies of cohesins on cellulase and hemicellulase activities of Clostridium cellulovorans mini-cellulosomes (2007), J. Microbiol. Biotechnol., 17, 1782-1788.
[Yoon 2007] Yoon, J.J.; Cha, C.J.; Kim, Y.S.; Son, D.W.; Kim, Y.K. The brown-rot basidiomycete Fomitopsis palustris has the endo-glucanases capable of degrading microcrystalline cellulose (2007), J. Microbiol. Biotechnol., 17, 800-805.
[Qin 2008] Qin, Y.; Wei, X.; Liu, X.; Wang, T.; Qu, Y. Purification and characterization of recombinant endoglucanase of Trichoderma reesei expressed in Saccharomyces cerevisiae with higher glycosylation and stability (2008), Protein Expr. Purif., 58, 162-167.
[Yasutake 2006] Yasutake, Y.; Kawano, S.; Tajima, K.; Yao, M.; Satoh, Y.; Munekata, M.; Tanaka, I. Structural characterization of the Acetobacter xylinum endo-beta-1,4-glucanase CMCax required for cellulose biosynthesis (2006), Proteins, 64, 1069-1077.
[Liu 2006b] Liu, G.; Tang, X.; Tian, S.; Deng, X.; Xing, M. Improvement of the cellulolytic activity of Trichoderma reesei endoglucanase IV with an additional catalytic domain (2006), World J. Microbiol. Biotechnol., 22, 1301-1305.
[Ljungdahl 2008] Ljungdahl, L.G. The cellulase/hemicellulase system of the anaerobic fungus Orpinomyces PC-2 and aspects of its applied use (2008), Ann. N. Y. Acad. Sci., 1125, 308-321.
[Alriksson 2009] Alriksson, B.; Rose, S.H.; van Zyl, W.H.; Sjoede, A.; Nilvebrant, N.O.; Joensson, L.J. Cellulase production from spent lignocellulose hydrolysates by recombinant Aspergillus niger (2009), Appl. Environ. Microbiol., 75, 2366-2374.
[Lin 2009] Lin, L.; Meng, X.; Liu, P.; Hong, Y.; Wu, G.; Huang, X.; Li, C.; Dong, J.; Xiao, L.; Liu, Z. Improved catalytic efficiency of endo-beta-1,4-glucanase from Bacillus subtilis BME-15 by directed evolution (2009), Appl. Microbiol. Biotechnol., 82, 671-679.
[Rudsander 2008] Rudsander, U.J.; Sandstrom, C.; Piens, K.; Master, E.R.; Wilson, D.B.; Brumer Iii, H.; Kenne, L.; Teeri, T.T. Comparative NMR analysis of cellooligosaccharide hydrolysis by GH9 bacterial and plant endo-1,4-beta-glucanases (2008), Biochemistry, 47, 5235-5241.
[Hilterhaus 2008] Hilterhaus, L.; Minow, B.; Mueller, J.; Berheide, M.; Quitmann, H.; Katzer, M.; Thum, O.; Antranikian, G.; Zeng, A.P.; Liese, A. Practical application of different enzymes immobilized on sepabeads (2008), Bioprocess Biosyst. Eng., 31, 163-171.
[Li 2008a] Li, Y.; Wilson, D.B. Chitin binding by Thermobifida fusca cellulase catalytic domains (2008), Biotechnol. Bioeng., 100, 644-652.
[Gray 2009] Gray, B.N.; Ahner, B.A.; Hanson, M.R. High-level bacterial cellulase accumulation in chloroplast-transformed tobacco mediated by downstream box fusions (2009), Biotechnol. Bioeng., 102, 1045-1054.
[Kim 2008b] Kim, N.; Choo, Y.M.; Lee, K.S.; Hong, S.J.; Seol, K.Y.; Je, Y.H.; Sohn, H.D.; Jin, B.R. Molecular cloning and characterization of a glycosyl hydrolase family 9 cellulase distributed throughout the digestive tract of the cricket Teleogryllus emma (2008), Comp. Biochem. Physiol. B, 150, 368-376.
[Allardyce 2008] Allardyce, B.J.; Linton, S.M. Purification and characterisation of endo-beta-1,4-glucanase and laminarinase enzymes from the gecarcinid land crab Gecarcoidea natalis and the aquatic crayfish Cherax destructor (2008), J. Exp. Biol., 211, 2275-2287.
[Chandra 2009] Chandra, M.; Kalra, A.; Sharma, P.K.; Sangwan, R.S. Cellulase production by six Trichoderma spp. fermented on medicinal plant processings (2009), J. Ind. Microbiol. Biotechnol., 36, 605-609.
[Tebeka 2009] Tebeka, I.R.; Silva, A.G.; Petri, D.F. Hydrolytic activity of free and immobilized cellulase (2009), Langmuir, 25, 1582-1587.
[Bommarius 2008] Bommarius, A.S.; Katona, A.; Cheben, S.E.; Patel, A.S.; Ragauskas, A.J.; Knudson, K.; Pu, Y. Cellulase kinetics as a function of cellulose pretreatment (2008), Metab. Eng., 10, 370-381.
[Saleem 2008] Saleem, M.; Akhtar, M.S.; Yasmin, R.; Zahid, M.; Malik, N.N.; Afzal, M.; Rajoka, M.I. Production, purification and characterization of beta-1,4-endoglucanase from a novel bacterial strain CTP-09 of a Bacillus sp (2008), Protein Pept. Lett., 15, 402-410.
[Du 2010] Du, F.; Wolger, E.; Wallace, L.; Liu, A.; Kaper, T.; Kelemen, B. Determination of product inhibition of CBH1, CBH2, and EG1 using a novel cellulase activity assay (2010), Appl. Biochem. Biotechnol., 161, 313-317.
[Derda 2009] Derda, M.; Winiecka-Krusnell, J.; Linder, M.B.; Linder, E. Labeled Trichoderma reesei cellulase as a marker for Acanthamoeba cyst wall cellulose in infected tissues (2009), Appl. Environ. Microbiol., 75, 6827-6830.
[Ni 2010] Ni, J.; Takehara, M.; Watanabe, H. Identification of activity related amino acid mutations of a GH9 termite cellulase (2010), Biores. Technol., 101, 6438-6446.
[Jones 2009] Jones, P.; Vasudevan, P. Cellulose hydrolysis by immobilized Trichoderma reesei cellulase (2009), Biotechnol. Lett., 32, 103-106.
[Ahmed 2009] Ahmed, S.; Deka, D.; Jawed, M.; Goyal, D.; Fontes, C.; Goyal, A. Biochemical characterization of a recombinant derivative (CtLic26A-Cel5) of a cellulosomal cellulase from Clostridium thermocellum (2009), Curr. Trends Biotechnol. Pharm., 3, 56-63.
[Ximenes 2010] Ximenes, E.; Kim, Y.; Mosier, N.; Dien, B.; Ladisch, M. Inhibition of cellulases by phenols (2010), Enzyme Microb. Technol., 46, 170-176.
[Liu 2010] Liu, Y.; Yoshida, M.; Kurakata, Y.; Miyazaki, T.; Igarashi, K.; Samejima, M.; Fukuda, K.; Nishikawa, A.; Tonozuka, T. Crystal structure of a glycoside hydrolase family 6 enzyme, CcCel6C, a cellulase constitutively produced by Coprinopsis cinerea (2010), FEBS J., 277, 1532-1542.
[Liang 2009] Liang, Y.; Yesuf, J.; Schmitt, S.; Bender, K.; Bozzola, J. Study of cellulases from a newly isolated thermophilic and cellulolytic Brevibacillus sp. strain JXL (2009), J. Ind. Microbiol. Biotechnol., 36, 961-970.
[Beckham 2010] Beckham, G.T.; Matthews, J.F.; Bomble, Y.J.; Bu, L.; Adney, W.S.; Himmel, M.E.; Nimlos, M.R.; Crowley, M.F. Identification of amino acids responsible for processivity in a family 1 carbohydrate-binding module from a fungal cellulase (2010), J. Phys. Chem. B, 114, 1447-1453.
[Colussi 2010] Colussi, F.; Textor, L.C.; Serpa, V.; Maeda, R.N.; Pereira, N.; Polikarpov, I. Purification, crystallization and preliminary crystallographic analysis of the catalytic domain of the extracellular cellulase CBHI from Trichoderma harzianum (2010), Acta Crystallogr. Sect. F, 66, 1041-1044.
[Bose 2011] Bose, S.; Barnes, C.A.; Petrich, J.W. Enhanced stability and activity of cellulase in an ionic liquid and the effect of pretreatment on cellulose hydrolysis (2011), Biotechnol. Bioeng., 109, 434-443.
[Hideno 2011] Hideno, A.; Inoue, H.; Tsukahara, K.; Yano, S.; Fang, X.; Endo, T.; Sawayama, S. Production and characterization of cellulases and hemicellulases by Acremonium cellulolyticus using rice straw subjected to various pretreatments as the carbon source (2011), Enzyme Microb. Technol., 48, 162-168.
[Ximenes 2011] Ximenes, E.; Kim, Y.; Mosier, N.; Dien, B.; Ladisch, M. Deactivation of cellulases by phenols (2011), Enzyme Microb. Technol., 48, 54-60.
[Deka 2011] Deka, D.; Bhargavi, P.; Sharma, A.; Goyal, D.; Jawed, M.; Goyal, A. Enhancement of cellulase activity from a new strain of Bacillus subtilis by medium optimization and analysis with various cellulosic substrates (2011), Enzyme Res., 2011, 151656.
[Cockburn 2011] Cockburn, D.; Clarke, A. Modulating the pH-activity profile of cellulase A from Cellulomonas fimi by replacement of surface residues (2011), Protein Eng., 24, 429-437.
[Ito 2009] Ito, A.; Okamura, T.A.; Uegaki, K.; Kim, H.W.; Ishikawa, K.; Nakamura, T.; Yamamoto, H.; Ueyama, N. Mass spectrometric analysis using ruthenium (II)-labeling for identification of glycosyl hydrolase product (2009), Biosci. Biotechnol. Biochem., 73, 428-430.
[Li 2013a] Li, X.; Yu, H.Y. Characterization of a halostable endoglucanase with organic solvent-tolerant property from Haloarcula sp. G10 (2013), Int. J. Biol. Macromol., 62, 101-106.
[Li 2013b] Li, X.; Yu, H.Y. Halostable cellulase with organic solvent tolerance from Haloarcula sp. LLSG7 and its application in bioethanol fermentation using agricultural wastes (2013), J. Ind. Microbiol. Biotechnol., 40, 1357-1365.
[Ogan 2012] Ogan, A.; Danis, O.; Gozuacik, A.; Cakmar, E.; Birbir, M. Production of cellulase by immobilized whole cells of Haloarcula (2012), Prikl. Biokhim. Mikrobiol., 48, 490-493.
[Balasubramanian 2012] Balasubramanian, N.; Toubarro, D.; Teixeira, M.; Simos, N. Purification and biochemical characterization of a novel thermo-stable carboxymethyl cellulase from Azorean isolate Bacillus mycoides S122C (2012), Appl. Biochem. Biotechnol., 168, 2191-2204.
[Kupski 2014] Kupski, L.; Pagnussatt, F.A.; Buffon, J.G.; Furlong, E.B. Endoglucanase and total cellulase from newly isolated Rhizopus oryzae and Trichoderma reesei: production, characterization, and thermal stability (2014), Appl. Biochem. Biotechnol., 172, 458-468.
[Zin 2014] Zin, H.W.; Park, K.H.; Choi, T.J. Purification and characterization of a carboxymethyl cellulase from Artemia salina (2014), Biochem. Biophys. Res. Commun., 443, 194-199.
[Balsan 2012] Balsan, G.; Astolfi, V.; Benazzi, T.; Meireles, M.A.; Maugeri, F.; Di Luccio, M.; Dal Pra, V.; Mossi, A.J.; Treichel, H.; Mazutti, M.A. Characterization of a commercial cellulase for hydrolysis of agroindustrial substrates (2012), Bioprocess Biosyst. Eng., 35, 1229-1237.
[Bendig 2013] Bendig, C.; Weuster-Botz, D. Reaction engineering analysis of cellulase production with Trichoderma reesei RUT-C30 with intermittent substrate supply (2013), Bioprocess Biosyst. Eng., 36, 893-900.
[Tsuji 2012] Tsuji, A.; Sato, S.; Kondo, A.; Tominaga, K.; Yuasa, K. Purification and characterization of cellulase from North Pacific krill (Euphausia pacifica). Analysis of cleavage specificity of the enzyme (2012), Comp. Biochem. Physiol. B, 163, 324-333.
[Thongekkaew 2013] Thongekkaew, J.; Ikeda, H.; Masaki, K.; Iefuji, H. Fusion of cellulose binding domain from Trichoderma reesei CBHI to Cryptococcus sp. S-2 cellulase enhances its binding affinity and its cellulolytic activity to insoluble cellulosic substrates (2013), Enzyme Microb. Technol., 52, 241-246.
[Rawat 2012] Rawat, R.; Tewari, L. Purification and characterization of an acidothermophilic cellulase enzyme produced by Bacillus subtilis strain LFS3 (2012), Extremophiles, 16, 637-644.
[Xia 2013] Xia, D.; Wei, Y.; Zhang, G.; Zhao, Q.; Zhang, Y.; Xiang, Z.; Lu, C. cDNA cloning, expression, and enzymatic activity of a novel endogenous cellulase from the beetle Batocera horsfieldi (2013), Gene, 514, 62-68.
[Balasubramanian 2014] Balasubramanian, N.; Simoes, N. Bacillus pumilus S124A carboxymethyl cellulase; a thermo stable enzyme with a wide substrate spectrum utility (2014), Int. J. Biol. Macromol., 67, 132-139.
[Maeda 2013] Maeda, R.N.; Barcelos, C.A.; Santa Anna, L.M.; Pereira, N. Cellulase production by Penicillium funiculosum and its application in the hydrolysis of sugar cane bagasse for second generation ethanol production by fed batch operation (2013), J. Biotechnol., 163, 38-44.
[Asha 2012] Asha, B.M.; Revathi, M.; Yadav, A.; Sakthivel, N. Purification and characterization of a thermophilic cellulase from a novel cellulolytic strain, Paenibacillus barcinonensis (2012), J. Microbiol. Biotechnol., 22, 1501-1509.
[Vu 2012] Vu, V.H.; Kim, K. Improvement of cellulase activity using error-prone rolling circle amplification and site-directed mutagenesis (2012), J. Microbiol. Biotechnol., 22, 607-613.
[Harshvardhan 2013] Harshvardhan, K.; Mishra, A.; Jha, B. Purification and characterization of cellulase from a marine Bacillus sp. H1666: A potential agent for single step saccharification of seaweed biomass (2013), J. Mol. Catal. B, 93, 51-56.
[Deka 2013] Deka, D.; Jawed, M.; Goyal, A. Purification and characterization of an alkaline cellulase produced by Bacillus subtilis (AS3) (2013), Prep. Biochem. Biotechnol., 43, 256-270.
[Poomai 2014] Poomai, N.; Siripornadulsil, W.; Siripornadulsil, S. Cellulase enzyme production from agricultural waste by Acinetobacter sp. KKU44 (2014), Adv. Mater. Res., 931-932, 1106-1110.
[Malinowska 2015] Malinowska, K.H.; Rind, T.; Verdorfer, T.; Gaub, H.E.; Nash, M.A. Quantifying synergy, thermostability, and targeting of cellulolytic enzymes and cellulosomes with polymerization-based amplification (2015), Anal. Chem., 87, 7133-7140.
[Bansal 2014] Bansal, N.; Janveja, C.; Tewari, R.; Soni, R.; Soni, S. Highly thermostable and pH-stable cellulases from Aspergillus niger NS-2: Properties and application for cellulose hydrolysis (2014), Appl. Biochem. Biotechnol., 172, 141-156.
[Mehboob 2014] Mehboob, N.; Asad, M.J.; Asgher, M.; Gulfraz, M.; Mukhtar, T.; Mahmood, R.T. Exploring thermophilic cellulolytic enzyme production potential of Aspergillus fumigatus by the solid-state fermentation of wheat straw (2014), Appl. Biochem. Biotechnol., 172, 3646-3655.
[Srivastava 2014] Srivastava, N.; Rawat, R.; Sharma, R.; Oberoi, H.S.; Srivastava, M.; Singh, J. Effect of nickel-cobaltite nanoparticles on production and thermostability of cellulases from newly isolated thermotolerant Aspergillus fumigatus NS (class: Eurotiomycetes) (2014), Appl. Biochem. Biotechnol., 174, 1092-1103.
[Gasparotto 2015] Gasparotto, J.M.; Werle, L.B.; Foletto, E.L.; Kuhn, R.C.; Jahn, S.L.; Mazutti, M.A. Production of cellulolytic enzymes and application of crude enzymatic extract for saccharification of lignocellulosic biomass (2015), Appl. Biochem. Biotechnol., 175, 560-572.
[Kostylev 2014] Kostylev, M.; Wilson, D. A distinct model of synergism between a processive endocellulase (TfCel9A) and an exocellulase (TfCel48A) from Thermobifida fusca (2014), Appl. Environ. Microbiol., 80, 339-344.
[Silveira 2014] Silveira, M.H.L.; de Siqueira, F.G.; Rau, M.; da Silva, L.; Rios de Souza Moreira, L.; Ferreira-Filho, E.X.; Andreaus, J. Hydrolysis of sugarcane bagasse with enzyme preparations from Acrophialophora nainiana grown on different carbon sources (2014), Biocatal. Biotransform., 32, 53-63.
[Olajuyigbe 2016] Olajuyigbe, F.; Nlekerem, C.; Ogunyewo, O. Production and characterization of highly thermostable beta-glucosidase during the biodegradation of methyl cellulose by Fusarium oxysporum (2016), Biochem. Res. Int., 2016, 3978124.
[Yu 2015] Yu, H.; Li, X. Alkali-stable cellulase from a halophilic isolate, Gracilibacillus sp. SK1 and its application in lignocellulosic saccharification for ethanol production (2015), Biomass Bioenergy, 81, 19-25.
[Harun 2014] Harun, R.; Danquah, M.; Thiruvenkadam, S. Particulate size of microalgal biomass affects hydrolysate properties and bioethanol concentration (2014), BioMed Res. Int., 2014, 435631.
[Rodrigues 2014] Rodrigues, A.C.; Felby, C.; Gama, M. Cellulase stability, adsorption/desorption profiles and recycling during successive cycles of hydrolysis and fermentation of wheat straw (2014), Biores. Technol., 156, 163-169.
[Budihal 2016] Budihal, S.R.; Agsar, D.; Patil, S.R. Enhanced production and application of acidothermophilic Streptomyces cellulase (2016), Biores. Technol., 200, 706-712.
[Gaur 2015] Gaur, R.; Tiwari, S. Isolation, production, purification and characterization of an organic-solvent-thermostable alkalophilic cellulase from Bacillus vallismortis RG-07 (2015), BMC Biotechnol., 15, 19.
[Asgher 2014] Asgher, M.; Bashir, F.; Iqbal, H. A comprehensive ligninolytic pre-treatment approach from lignocellulose green biotechnology to produce bio-ethanol (2014), Chem. Eng. Res. Des., 92, 1571-1578.
[Dojnov 2015] Dojnov, B.; Gruji?, M.; Vuj?i?, Z. Reliable simultaneous zymographic method of characterization of cellulolytic enzymes from fungal cellulase complex (2015), Electrophoresis, 36, 1724-1727.
[Chong 2014a] Chong, B.F.; Harrison, M.D.; OHara, I.M. Stability of endoglucanases from mesophilic fungus and thermophilic bacterium in acidified polyols (2014), Enzyme Microb. Technol., 61-62, 55-60.
[Cherian 2015] Cherian, E.; Kalpana, R.; Jayalakshmi, E. Producton of cellulase by Aspergillus fumigatus JCF using agro-based cellulosic waste and its usage in bioethanol synthesis (2015), Int. J. Energy Technol. Policy, 11, 294-302.
[Kowsalya 2014] Kowsalya, R.; Gurusamy, R. Optimization, purification and characterization of thermostable cellulase from Bacillus subtilis KG10 isolated from virgin forest of Kovai Kutralam, Coimbatore, India (2014), Int. J. Pharm. Bio. Sci., 5, B432-B448.
[Manavalan 2015] Manavalan, T.; Manavalan, A.; Thangavelu, K.P.; Heese, K. Characterization of a novel endoglucanase from Ganoderma lucidum (2015), J. Basic Microbiol., 55, 761-771.
[Skovgaard 2014] Skovgaard, P.A.; Christensen, B.H.; Felby, C.; Jorgensen, H. Recovery of cellulase activity after ethanol stripping in a novel pilot-scale unit (2014), J. Ind. Microbiol. Biotechnol., 41, 637-646.
[Zhang 2014b] Zhang, W.; Qiu, J.; Feng, H.; Zang, L.; Sakai, E. Increase in stability of cellulase immobilized on functionalized magnetic nanospheres (2014), J. Magnet. Magnet. Mat., 375, 117-123.
[Yang 2015] Yang, F.; Gong, Y.; Liu, G.; Zhao, S.; Wang, J. Enhancing cellulase production in thermophilic fungus Myceliophthora thermophila ATCC42464 by RNA interference of cre1 gene expression (2015), J. Microbiol. Biotechnol., 25, 1101-1107.
[Bohara 2016] Bohara, R.; Thorat, N.; Pawar, S. Immobilization of cellulase on functionalized cobalt ferrite nanoparticles (2016), Korean J. Chem. Engin., 33, 216-222.
[Ge 2015] Ge, F.; Shi, B.; Tang, Y.; zhu, L.; Tao, Y. Isolation, purification, and enzymatic properties of cellulase system in mutant strain Trichoderma koningii SG0026 (2015), Mod. Food Sci. Technol., 31, 149-155.
[Zafar 2014] Zafar, M.; Ahmed, S.; Khan, M.I.; Jamil, A. Recombinant expression and characterization of a novel endoglucanase from Bacillus subtilis in Escherichia coli (2014), Mol. Biol. Rep., 41, 3295-3302.
[Zhang 2015a] Zhang, W.; Qiu, J.; Zang, L.; Sakai, E.; Feng, H. Preparation of functionalized magnetic silica nanospheres for the cellulase immobilization (2015), Nano, 10, 1550013.
[Zhao 2015] Zhao, C.; Lu, X.; Deng, Y.; Huang, Y.; Liu, B. Purification and characterization of thermostable cellulase from consortium XM70 in terrestrial hot spring with sugarcane bagasse (2015), Trop. J. Pharm. Res., 14, 591-598.
[van den Brink 2013] van den Brink, J.; van Muiswinkel, G.C.; Theelen, B.; Hinz, S.W.; de Vries, R.P. Efficient plant biomass degradation by thermophilic fungus Myceliophthora heterothallica (2013), Appl. Environ. Microbiol., 79, 1316-1324.
[Tong 1980] Tong, C.C.; Cole, A.L.; Shepherd, M.G. Purification and properties of the cellulases from the thermophilic fungus Thermoascus aurantiacus (1980), Biochem. J., 191, 83-94.
[Moloney 1985] Moloney, A. P.; McCrae, S. I.; Wood, T. M.; Coughlan, M. P. Isolation and characterization of 1,4-beta-D-glucan glucanohydrolases of Talaromyces emersonii (1985), Biochem. J., 225, 365-374.
[Shrestha 2015] Shrestha, P.; Ibanez, A.B.; Bauer, S.; Glassman, S.I.; Szaro, T.M.; Bruns, T.D.; Taylor, J,W. Fungi isolated from Miscanthus and sugarcane: biomass conversion, fungal enzymes, and hydrolysis of plant cell wall polymers (2015), Biotechnol. Biofuels, 8, 38.
[Roy 1990] Roy, S. K.; S. K. Dey; S. K. Raha; Chakrabarty, S.L. Purification and properties of an extracellular endoglucanase from Myceliophthora thermophila D-14 (ATCC 48104) (1990), J. Gen. Microbiol., 136, 1967-1971.
[Kvesitadze 1986] Kvesitadze, G.; Gogilashvili, L.; Svanidze, R.; Buachidze, T.; Chirgadze, L.; Nizharadze, D. Exogenous cellulases of thermophilic micromycetes. II. Thermostability of enzyme preparations (1986), Acta Biotechnol., 6, 361-367 .
[Raza 2009] Raza, M.; Shafiq-Ur-Rehma, S. Production and characterization of endo-beta-1,4-glucanase from thermophilic fungus (2009), Afr. J. Biotechnol., 8, 3297-3302 .
[Hayashida 1980] Hayashida, S.; Yoshioka, H. Production and purification of thermostable cellulases from Humicola insolens YH-8 (1980), Agric. Biol. Chem., 44, 1721-1728 .
[Kawamori 1987] Kawamori, M.; Takayama, K.; Takasawa, S. Production of cellulases by a thermophilic fungus, Thermoascus aurantiacus a-131f (1987), Agric. Biol. Chem., 51, 647-654 .
[Kvesitadze 1995] Kvesitadze, E.; Lomitashvili, T.; Khutsishvili, M.; Lamed, R.; Bayer, E. Isolation and properties of a thermostable endoglucanase from a thermophilic mutant strain of Thielavia terrestris (1995), Appl. Biochem. Biotechnol., 50, 137-143 .
[Meleiro 2017] Meleiro, L.; Carli, S.; Fonseca-Maldonado, R.; da Silva Torricillas, M.; Zimbardi, A.; Ward, R.; Jorge, J.; Furriel, R. Overexpression of a cellobiose-glucose-halotolerant endoglucanase from Scytalidium thermophilum (2017), Appl. Biochem. Biotechnol., 185, 316-333.
[Dave 2013] Dave, B.; Sudhir, A.; Parmar, P.; Pathak, S.; Raykundaliya, D.; Subramanian, R. Enhancement of cellulase activity by a new strain of Thermoascus aurantiacus Optimisation by statistical design response surface methodology (2013), Biocatal. Agricult. Biotechnol., 2, 108-115 .
[Shepherd 1981] Shepherd, M.G.; Tong, C.C.; Cole, A.L. Substrate specificity and mode of action of the cellulases from the thermophilic fungus Thermoascus aurantiacus (1981), Biochem. J., 193, 67-74 .
[Ganju 1989] Ganju, R.K.; Murthy, S.K.; Vithayathil, P.J. Purification and characterization of two cellobiohydrolases from Chaetomium thermophile var. coprophile (1989), Biochim. Biophys. Acta, 993, 266-274 .
[Kumar 2008] Kumar, A.; Gaind, S.; Nain, L. Evaluation of thermophilic fungal consortium for paddy straw composting (2008), Biodegradation, 19, 395-402 .
[Narra 2016] Narra, M.; Balasubramanian, V.; James, J. Enhanced enzymatic hydrolysis of mild alkali pre-treated rice straw at high-solid loadings using in-house cellulases in a bench scale system (2016), Bioprocess Biosyst. Eng., 39, 993-1003 .
[Latif 1994] Latif, F.; Ibrahim Rajoka, M.; Malik, K. Saccharification of Leptochloa fusca (kallar grass straw) using thermostable cellulases (1994), Biores. Technol., 50, 107-111 .
[Takashima 1996] Takashima, S.; Nakamura, A.; Masaki, H.; Uozumi, T. Purification and characterization of cellulases from Humicola grisea (1996), Biosci. Biotechnol. Biochem., 60, 77-82 .
[Szijarto 2011] Szijarto, N.; Horan, E.; Zhang, J.; Puranen, T.; Siika-Aho, M.; Viikari, L. Thermostable endoglucanases in the liquefaction of hydrothermally pretreated wheat straw (2011), Biotechnol. Biofuels, 4, 002 .
[Margaritis 1981] Margaritis, A.; Creese, E. Thermal stability characteristics of cellulase enzymes produced by Sporotrichum thermophile (1981), Biotechnol. Lett., 3, 471-476 .
[Breuil 1986] Breuil, C.; Wojtczak, G.; Saddler, J. Production and localization of cellulases and beta-glucosidase from the thermophilic fungus Thielavia terrestris (1986), Biotechnol. Lett., 8, 673-676 .
[Dave 2015] Dave, B.; Sudhir, A.; Subramanian, R. Purification and properties of an endoglucanase from Thermoascus aurantiacus (2015), Biotechnol. Rep., 6, 85-90 .
[Moretti 2012] Moretti, M.M.; Bocchini-Martins, D.A.; Silva, R.D.; Rodrigues, A.; Sette, L.D.; Gomes, E. Selection of thermophilic and thermotolerant fungi for the production of cellulases and xylanases under solid-state fermentation (2012), Braz. J. Microbiol., 43, 1062-1071 .
[Arifoglu 2000] Arifoglu, N.; Oegel, Z.B. Avicel-adsorbable endoglucanase production by the thermophilic fungus Scytalidium thermophilum type culture Torula thermophila (2000), Enzyme Microb. Technol., 27, 560-569 .
[Li 2003b] Li, D.; Lu, M.; Li, Y.; Lu, J. Purification and characterization of an endocellulase from the thermophilic fungus Chaetomium thermophilum CT2 (2003), Enzyme Microb. Technol., 33, 932-937 .
[Kaur 2006] Kaur, J.; Chadha, B.; Saini, H. Regulation of cellulase production in two thermophilic fungi Melanocarpus sp. MTCC 3922 and Scytalidium thermophilum MTCC 4520 (2006), Enzyme Microb. Technol., 38, 931-936 .
[Chong 2014b] Chong, B.; Harrison, M.; OHara, I. Stability of endoglucanases from mesophilic fungus and thermophilic bacterium in acidified polyols (2014), Enzyme Microb. Technol., 61-62, 55-60 .
[Silva 2013] Silva, J.C.; Guimaraes, L.H.; Salgado, J.C.; Furriel, R.P.; Polizeli, M.L.; Rosa, J.C.; Jorge, J.A. Purification and biochemical characterization of glucose-cellobiose-tolerant cellulases from Scytalidium thermophilum (2013), Folia Microbiol. (Praha), 58, 561-568 .
[Sikandar 2017] Sikandar, S.; Ujor, V.; Ezeji, T.; Rossington, J.; Michel, F.J.; McMahan, C.; Ali, N.; Cornish, K. Thermomyces lanuginosus STm A source of thermostable hydrolytic enzymes for novel application in extraction of high-quality natural rubber from Taraxacum kok-saghyz (Rubber dandelion) (2017), Ind. Crops Prod., 103, 161-168 .
[Mallek-Fakhfakh 2017] Mallek-Fakhfakh, H.; Fakhfakh, J.; Walha, K.; Hassairi, H.; Gargouri, A.; Belghith, H. Enzymatic hydrolysis of pretreated Alfa fibers (Stipa tenacissima) using beta-D-glucosidase and xylanase of Talaromyces thermophilus from solid-state fermentation (2017), Int. J. Biol. Macromol., 103, 543-553 .
[de Cassia Pereira 2015] de Cassia Pereira, J.; Paganini Marques, N.; Rodrigues, A.; Brito de Oliveira, T.; Boscolo, M.; da Silva, R.; Gomes, E.; Bocchini Martins, D.A. Thermophilic fungi as new sources for production of cellulases and xylanases with potential use in sugarcane bagasse saccharification (2015), J. Appl. Microbiol., 118, 928-939 .
[Vandamme 1982] Vandamme, E.J.; Logghe, J.; Geeraerts, H.A. Cellulase activity of a thermophilic Aspergillus fumigatus (Fresenius) strain (1982), J. Chem. Technol. Biotechnol., 32, 968-974 .
[Stutzenberger 1987] Stutzenberger, F. pH-dependent adsorption of cellulases to protein-extracted lucerne fibres (1987), Lett. Appl. Microbiol., 4, 47-50 .
[Mendes 2017] Mendes, F.; Ibraim Pires Atala, D.; Thomeo, J. Is cellulase production by solid-state fermentation economically attractive for the second generation ethanol production? (2017), Renewable Energy, 114, 525-533 .
[Fernandes 2016] Fernandes, V.; Costa, M.; Ribeiro, T.; Serrano, L.; Cardoso, V.; Santos, H.; Lordelo, M.; Ferreira, L.; Fontes, C. 1,3-1,4-beta-Glucanases and not 1,4-beta-glucanases improve the nutritive value of barley-based diets for broilers (2016), Anim. Feed Sci. Technol., 211, 153-163 .
[Haq 2017] Haq, I.U.; Akram, F. Enhanced production of a recombinant multidomain thermostable GH9 processive endo-1,4-beta-glucanase (CenC) from Ruminiclostridium thermocellum in a mesophilic host through various cultivation and induction strategies (2017), Appl. Biochem. Biotechnol., 183, 171-188 .
[Ichikawa 2016] Ichikawa, S.; Yoshida, M.; Karita, S.; Kondo, M.; Goto, M. Carbohydrate-binding modules influence substrate specificity of an endoglucanase from Clostridium thermocellum (2016), Biosci. Biotechnol. Biochem., 80, 188-192 .
[Wikiera 2016] Wikiera, A.; Mika, M.; Starzynska-Janiszewska, A.; Stodolak, B. Endo-xylanase and endo-cellulase-assisted extraction of pectin from apple pomace (2016), Carbohydr. Polym., 142, 199-205 .
[Datta 2010] Datta, S.; Holmes, B.; Park, J.; Chen, Z.; Dibble, D.; Hadi, M.; Blanch, H.; Simmons, B.; Sapra, R. Ionic liquid tolerant hyperthermophilic cellulases for biomass pretreatment and hydrolysis (2010), Green Chem., 12, 338-345 .
[Phadtare 2017] Phadtare, P.; Joshi, S.; Satyanarayana, T. Recombinant thermo-alkali-stable endoglucanase of Myceliopthora thermophila BJA (rMt-egl) Biochemical characteristics and applicability in enzymatic saccharification of agro-residues (2017), Int. J. Biol. Macromol., 104, 107-116 .
[Chahed 2018] Chahed, H.; Boumaiza, M.; Ezzine, A.; Marzouki, M.N. Heterologous expression and biochemical characterization of a novel thermostable Sclerotinia sclerotiorum GH45 endoglucanase in Pichia pastoris (2018), Int. J. Biol. Macromol., 106, 629-635 .
[Lee 2017] Lee, J.; Seo, G.; An, S.; Kim, H. A cold-active acidophilic endoglucanase of Paenibacillus sp. Y2 isolated from soil in an alpine region (2017), J. Appl. Biol. Chem., 60, 257-263 .
[Gagoski 2017] Gagoski, D.; Shi, Z.; Nielsen, L.K.; Vickers, C.E.; Mahler, S.; Speight, R.; Johnston, W.A.; Alexandrov, K. Cell-free pipeline for discovery of thermotolerant xylanases and endo-1,4-beta-glucanases (2017), J. Biotechnol., 259, 191-198 .
[Lee 2018] Lee, J.P.; Kim, Y.A.; Kim, S.K.; Kim, H. Characterization of a multimodular endo-beta-1,4-glucanase (Cel9K) from Paenibacillus sp. X4 with a potential additive for saccharification (2018), J. Microbiol. Biotechnol., 28, 588-596 .
[You 2016] You, S.; He, Y.; Zhu, B.; Wang, B.; Li, D.; Peng, R.; Yao, Q. Expression, purification, biochemical characterization and structural modeling of an endo-beta-1,4-glucanase from Stachybotrys chartarum in Pichia pastoris (2016), J. Pure Appl. Microbiol., 10, 1-10 .
[Dotsenko 2016] Dotsenko, A.; Gusakov, A.; Rozhkova, A.; Sinitsyna, O.; Nemashkalov, V.; Sinitsyn, A. Effect of N-linked glycosylation on the activity and other properties of recombinant endoglucanase IIa (Cel5A) from Penicillium verruculosum (2016), Protein Eng. Des. Sel., 29, 495-501 .
[Gerken 2013] Gerken, H.; Donohoe, B.; Knoshaug, E. Enzymatic cell wall degradation of Chlorella vulgaris and other microalgae for biofuels production (2013), Planta, 237, 239-253 .
[Ul Haq 2015] Ul Haq, I.; Muneer, B.; Hussain, Z.; Khan, M.; Afzal, S.; Majeed, S.; Akram, F.; Akmal, S. Thermodynamic and saccharification analysis of cloned GH12 endo-1,4-beta-glucanase from Thermotoga petrophila in a mesophilic host (2015), Protein Pept. Lett., 22, 785-794 .
[Zeng 2018] Zeng, X.; Xue, D. Increasing of activity and thermostability of cold active butanol-tolerant endoglucanase from a marine Rhodococcus sp. under high concentrations of butanol condition (2018), 3 Biotech, 8, 265 .
[Silva 2018] Silva, T.P.; de Albuquerque, F.S.; Dos Santos, C.W.V.; Franco, M.; Caetano, L.C.; Pereira, H.J.V. Production, purification, characterization and application of a new halotolerant and thermostable endoglucanase of Botrytis ricini URM 5627 (2018), Biores. Technol., 270, 263-269 .
[Nath 2019] Nath, P.; Dhillon, A.; Kumar, K.; Sharma, K.; Jamaldheen, S.B.; Moholkar, V.S.; Goyal, A. Development of bi-functional chimeric enzyme (CtGH1-L1-CtGH5-F194A) from endoglucanase (CtGH5) mutant F194A and ?-1,4-glucosidase (CtGH1) from Clostridium thermocellum with enhanced activity and structural integrity (2019), Biores. Technol., 282, 494-501 .
[Berto 2019] Berto, G.L.; Velasco, J.; Tasso Cabos Ribeiro, C.; Zanphorlin, L.M.; Noronha Domingues, M.; Tyago Murakami, M.; Polikarpov, I.; de Oliveira, L.C.; Ferraz, A.; Segato, F. Functional characterization and comparative analysis of two heterologous endoglucanases from diverging subfamilies of glycosyl hydrolase family 45 (2019), Enzyme Microb. Technol., 120, 23-35 .
[Basit 2018] Basit, A.; Liu, J.; Miao, T.; Zheng, F.; Rahim, K.; Lou, H.; Jiang, W. Characterization of two endo-beta-1, 4-xylanases from Myceliophthora thermophila and their saccharification efficiencies, synergistic with commercial cellulase (2018), Front. Microbiol., 9, 233 .
[Pothula 2019] Pothula, R.; Shirley, D.; Perera, O.P.; Klingeman, W.E.; Oppert, C.; Abdelgaffar, H.M.Y.; Johnson, B.R.; Jurat-Fuentes, J.L. The digestive system in Zygentoma as an insect model for high cellulase activity (2019), PLoS ONE, 14, e0212505 .
[Ma 2020] Ma, L.; Aizhan, R.; Wang, X.; Yi, Y.; Shan, Y.; Liu, B.; Zhou, Y.; Lue, X. Cloning and characterization of low-temperature adapted GH5-CBM3 endo-cellulase from Bacillus subtilis 1AJ3 and their application in the saccharification of switchgrass and coffee grounds (2020), AMB Express, 10, 42.